One subsystem of iCstrKCNa01FB23 (BioModels MODEL2304270005), a genome-scale metabolic model of Corynebacterium striatum: 1 reaction and 2 genes.

- Acetyl-CoA + L-Serine <=> O-Acetyl-L-serine + Coenzyme A in the cytosol. Serine O-acetyltransferase (EC 2.3.1.30), encoded by WP_086890779 or WP_086891425. Rhea 24560, 24561; KEGG R00586; MetaNetX MNXR4808.

Subsystem: rn00997